Organism: Photobacterium profundum (strain SS9)

Sub-pathway: 7,8-dihydroneopterin triphosphate from GTP
Step 1 of 1: GTP cyclohydrolase 1, gene folE (PBPRA2009), UniProt Q6LQL4, EC 3.5.4.16
  GTP + H2O = 7,8-dihydroneopterin 3'-triphosphate + formate + H(+) [RHEA:17473]
  Evidence for the pathway: by sequence model

Pathway: 7,8-dihydroneopterin triphosphate biosynthesis (cofactor biosynthesis) in Photobacterium profundum (strain SS9).
